Acetylglucosamine
Cricetulus griseus, Comparative Toxicogenomics Database, MeSH D000117

Interactions in context:
- Acetylglucosamine analog promotes the reaction [FGF2 protein binds to FGFR1 protein] (PMID 12440867)
